Compound: Sweroside aglycone
KEGG compound C22677

## Properties
  Formula: C10H12O4
  Exact mass: 196.0736
  Mol weight: 196.20

## Classification
  Dietary phytochemicals [br08012.html] > Other phytochemicals

## Cross-references
  CAS: 15215-11-9
  PubChem: 497620033
